Prostaglandin synthases
Organism: Homo sapiens
Source: scConnect, family

Members (10):
AKR1C3, CBR1, HPGD, HPGDS, PTGDS, PTGES, PTGES2, PTGES3, PTGIS, TBXAS1